# Beta-gamma crystallins
Organism: Homo sapiens
Source: HGNC, mainclass

Members (12):
- CRYBA1, CRYBA2, CRYBA4, CRYBB1, CRYBB2, CRYBB3, CRYGA, CRYGB, CRYGC, CRYGD, CRYGN, CRYGS